ZNF846 (Homo sapiens): relations recorded in Comparative Toxicogenomics Database
Gene-to-gene relations here were derived automatically, often by joining two papers through a shared chemical. They need not mean that one gene acts on the other.

ZNF846 has its expression controlled by PPARA [PMID 19710929].
ZNF846 has its state changed by AQP7 [PMID 11972053, 32406909]; AQP9 [PMID 11972053, 19341753, 32406909]; AS3MT [PMID 28537708, 32406909]; CTSL [PMID 23968587, 32406909]; GSTO1 [PMID 16930657, 32406909]; PNP [PMID 12928150, 19248796, 32406909]; SLCO1B1 [PMID 16479312, 32406909].
ZNF846 is affected by 17beta-estradiol [PMID 31614463]; 2,3,7,8-tetrachlorodibenzodioxine [PMID 22574217]; Lactic Acid [PMID 30851411]; Resveratrol [PMID 23557933]; arsenite(3-) [PMID 32406909]; benzo[a]pyrene [PMID 27901495]; cadmium atom [PMID 35301059]; cisplatin [PMID 27392435]; methylmercury chloride [PMID 28001369]; pirinixic acid [PMID 19710929]; valproic acid [PMID 23179753, 24935251, 25979313, 28001369].
ZNF846 is in a complex with G3BP1.